Nlrc4: innate immunity interactions
Curated in InnateDB. Organism: Mus musculus.

- Complex of 4 interactors (physical association). anti tag coimmunoprecipitation, macrophage, bone marrow-derived macrophage, PMID 22885697
- Sqstm1 interacts with Nlrc4 (physical association). coimmunoprecipitation, fibroblast, adipose tissue, PMID 24374573